References for The Low Affinity Fe2+ Transporter (FeT) Family (TC 9.A.9)
============================================================

Dix, D., J. Bridgham, M. Broderius and D. Eide (1997) Characterization of the FET4 protein of yeast. Evidence for a direct role in the transport of iron. J. Biol. Chem. 272: 11770-11777.
Dix, D.R., J.T. Bridgham, M.A. Broderius, C.A. Byersdorfer and D.J. Eide (1994). The FET4 gene encodes the low affinity Fe(II) transport protein of Saccharomyces cerevisiae. J. Biol. Chem. 269: 26092-26099.
Eide, D. and M. Guerinot (1997). Metal ion uptake in eukaryotes. ASM News 63: 199-205.